Drug: Clobetasol propionate (JP19/USP)
KEGG drug D01272
Also called: Clobex (TN); Cormax (TN); Olux (TN)

Properties
Formula: C25H32ClFO5
Exact mass: 466.1922
Mol weight: 466.97

Efficacy
Anti-inflammatory, Glucocorticoid receptor agonist

Diseases
Plaque psoriasis
Psoriasis

Targets
NR3C1 (GR)

Pathways of the targets
Neuroactive ligand-receptor interaction (hsa04080)

Class
Anti-inflammatory
DG01955  Corticosteroid
DG02068  Glucocorticoid
Dermatological agent
DG03243  Atopic dermatitis agent

Products
CLOBETASOL PROPIONATE (A-S Medication Solutions), CLOBETASOL PROPIONATE (A-S Medication Solutions), CLOBETASOL PROPIONATE (A-S Medication Solutions), CLOBETASOL PROPIONATE (A-S Medication Solutions), CLOBETASOL PROPIONATE (A-S Medication Solutions), CLOBETASOL PROPIONATE (A-S Medication Solutions), CLOBETASOL PROPIONATE (A-S Medication Solutions), CLOBETASOL PROPIONATE (Actavis Pharma), CLOBETASOL PROPIONATE (Alembic Pharmaceuticals Limited), CLOBETASOL PROPIONATE (Alembic Pharmaceuticals Limited), CLOBETASOL PROPIONATE (Alembic Pharmaceuticals Limited), CLOBETASOL PROPIONATE (Alembic Pharmaceuticals Limited), CLOBETASOL PROPIONATE (Alembic Pharmaceuticals Limited), CLOBETASOL PROPIONATE (Alembic Pharmaceuticals Limited), CLOBETASOL PROPIONATE (Alembic Pharmaceuticals), CLOBETASOL PROPIONATE (Alembic Pharmaceuticals), CLOBETASOL PROPIONATE (Alembic Pharmaceuticals), CLOBETASOL PROPIONATE (Alembic Pharmaceuticals), CLOBETASOL PROPIONATE (Alembic Pharmaceuticals), CLOBETASOL PROPIONATE (Alembic Pharmaceuticals), CLOBETASOL PROPIONATE (Amneal Pharmaceuticals NY LLC), CLOBETASOL PROPIONATE (Amneal Pharmaceuticals NY LLC), CLOBETASOL PROPIONATE (Aurobindo Pharma Limited), CLOBETASOL PROPIONATE (AvKARE), CLOBETASOL PROPIONATE (AvKARE), CLOBETASOL PROPIONATE (Bryant Ranch Prepack), CLOBETASOL PROPIONATE (Bryant Ranch Prepack), CLOBETASOL PROPIONATE (Bryant Ranch Prepack), CLOBETASOL PROPIONATE (Bryant Ranch Prepack), CLOBETASOL PROPIONATE (Bryant Ranch Prepack), CLOBETASOL PROPIONATE (Bryant Ranch Prepack), CLOBETASOL PROPIONATE (Bryant Ranch Prepack), CLOBETASOL PROPIONATE (Bryant Ranch Prepack), CLOBETASOL PROPIONATE (Bryant Ranch Prepack), CLOBETASOL PROPIONATE (Bryant Ranch Prepack), CLOBETASOL PROPIONATE (Bryant Ranch Prepack), CLOBETASOL PROPIONATE (Bryant Ranch Prepack), CLOBETASOL PROPIONATE (Bryant Ranch Prepack), CLOBETASOL PROPIONATE (Bryant Ranch Prepack), CLOBETASOL PROPIONATE (Bryant Ranch Prepack), CLOBETASOL PROPIONATE (Bryant Ranch Prepack), CLOBETASOL PROPIONATE (Bryant Ranch Prepack), CLOBETASOL PROPIONATE (Bryant Ranch Prepack), CLOBETASOL PROPIONATE (Bryant Ranch Prepack), CLOBETASOL PROPIONATE (Bryant Ranch Prepack), CLOBETASOL PROPIONATE (Bryant Ranch Prepack), CLOBETASOL PROPIONATE (Cosette Pharmaceuticals), CLOBETASOL PROPIONATE (DIRECT RX), CLOBETASOL PROPIONATE (E. Fougera & Co. a division of Fougera Pharmaceuticals), CLOBETASOL PROPIONATE (E. Fougera & Co. a division of Fougera Pharmaceuticals), CLOBETASOL PROPIONATE (EMOLLIENT) (Bryant Ranch Prepack), CLOBETASOL PROPIONATE (EMOLLIENT) (E. Fougera & Co. a division of Fougera Pharmaceuticals), CLOBETASOL PROPIONATE (EMOLLIENT) (The J. Molner Company LLC), CLOBETASOL PROPIONATE (Encube Ethicals), CLOBETASOL PROPIONATE (Encube Ethicals), CLOBETASOL PROPIONATE (Glenmark Pharmaceutcials), CLOBETASOL PROPIONATE (Glenmark Pharmaceuticals), CLOBETASOL PROPIONATE (Glenmark Pharmaceuticals), CLOBETASOL PROPIONATE (Glenmark Pharmaceuticals), CLOBETASOL PROPIONATE (Glenmark Pharmaceuticals), CLOBETASOL PROPIONATE (Glenmark Pharmaceuticals), CLOBETASOL PROPIONATE (Golden State Medical Supply), CLOBETASOL PROPIONATE (INA Pharmaceutics), CLOBETASOL PROPIONATE (Lupin Pharmaceuticals), CLOBETASOL PROPIONATE (Lupin Pharmaceuticals), CLOBETASOL PROPIONATE (Lupin Pharmaceuticals), CLOBETASOL PROPIONATE (Lupin Pharmaceuticals), CLOBETASOL PROPIONATE (Macleods Pharmaceuticals Limited), CLOBETASOL PROPIONATE (Macleods Pharmaceuticals Limited), CLOBETASOL PROPIONATE (Macleods Pharmaceuticals Limited), CLOBETASOL PROPIONATE (Mayne Pharma), CLOBETASOL PROPIONATE (Micro Labs Limited), CLOBETASOL PROPIONATE (NORTHSTAR RX LLC), CLOBETASOL PROPIONATE (NorthStar RxLLC), CLOBETASOL PROPIONATE (Northstar Rx LLC), CLOBETASOL PROPIONATE (Novel Laboratories), CLOBETASOL PROPIONATE (Novel Laboratories), CLOBETASOL PROPIONATE (NuCare Pharmaceuticals), CLOBETASOL PROPIONATE (Padagis Israel Pharmaceuticals), CLOBETASOL PROPIONATE (Padagis Israel Pharmaceuticals), CLOBETASOL PROPIONATE (Padagis Israel Pharmaceuticals), CLOBETASOL PROPIONATE (Padagis Israel Pharmaceuticals), CLOBETASOL PROPIONATE (Preferred Pharmaceuticals), CLOBETASOL PROPIONATE (Proficient Rx LP), CLOBETASOL PROPIONATE (Quagen Pharmaceuticals LLC), CLOBETASOL PROPIONATE (Sun Pharmaceutical Industries), CLOBETASOL PROPIONATE (Sun Pharmaceutical Industries), CLOBETASOL PROPIONATE (Sun Pharmaceutical Industries), CLOBETASOL PROPIONATE (Sun Pharmaceutical Industries), CLOBETASOL PROPIONATE (Sun Pharmaceutical Industries), CLOBETASOL PROPIONATE (Sun Pharmaceutical Industries), CLOBETASOL PROPIONATE (Taro Pharmaceuticals U.S.A.), CLOBETASOL PROPIONATE (Torrent Pharmaceuticals Limited), CLOBETASOL PROPIONATE (Viona Pharmaceuticals), CLOBETASOL PROPIONATE (Xiromed), CLOBETASOL PROPIONATE (Xiromed), CLOBETASOL PROPIONATE (Zydus Lifesciences Limited), CLOBETASOL PROPIONATE (Zydus Lifesciences Limited), CLOBETASOL PROPIONATE (Zydus Lifesciences Limited), CLOBETASOL PROPIONATE (Zydus Pharmaceuticals USA), CLOBETASOL PROPIONATE (Zydus Pharmaceuticals USA), CLOBETASOL PROPIONATE CREAM 0.05% (Preferred Pharmaceuticals), CLOBETASOL PROPIONATE CREAM USP, 0.05% (A-S Medication Solutions), CLOBETASOL PROPIONATE CREAM USP, 0.05% (A-S Medication Solutions), CLOBETASOL PROPIONATE CREAM USP, 0.05% (Bryant Ranch Prepack), CLOBETASOL PROPIONATE CREAM USP, 0.05% (Bryant Ranch Prepack), CLOBETASOL PROPIONATE CREAM USP, 0.05% (Encube Ethicals), CLOBETASOL PROPIONATE CREAM USP, 0.05% (Northstar Rx LLC), CLOBETASOL PROPIONATE CREAM USP, 0.05% (REMEDYREPACK), CLOBETASOL PROPIONATE CREAM, 0.05% (Proficient Rx LP), CLODAN (Medimetriks Pharmaceuticals), TOVET (EMOLLIENT FORMULATION) (Medimetriks Pharmaceuticals)

Classification
Anatomical Therapeutic Chemical (ATC) classification > D DERMATOLOGICALS > D07 CORTICOSTEROIDS, DERMATOLOGICAL PREPARATIONS > D07A CORTICOSTEROIDS, PLAIN > D07AD Corticosteroids, very potent (group IV) > D07AD01 Clobetasol
Anatomical Therapeutic Chemical (ATC) classification > S SENSORY ORGANS > S01 OPHTHALMOLOGICALS > S01B ANTIINFLAMMATORY AGENTS > S01BA Corticosteroids, plain > S01BA17 Clobetasol
USP drug classification > Dermatological Agents > Dermatitis and Pruitus Agents > Glucocorticoids, Very High Potency > Clobetasol
Therapeutic category of drugs in Japan > 2  Agents affecting individual organs > 26  Epidermides > 264  Analgesics, anti-itchings, astringents, anti-inflammatory agents > 2646  Adrenocorticotropic hormones
Drug groups > Anti-inflammatory > DG01955  Corticosteroid > DG02068  Glucocorticoid > DG00422  Clobetasol
Drug groups > Dermatological agent > DG03243  Atopic dermatitis agent
Drug classes > Anti-inflammatory > DG01955  Corticosteroid
Drug classes > Dermatological agent > DG03243  Atopic dermatitis agent
Target-based classification of drugs > Nuclear receptors > Estrogen like receptors > 3-Ketosteroid receptor > NR3C1 (GR)
Drugs listed in the Japanese Pharmacopoeia > Chemicals
Topical steroids potency [br08317.html] > Classification in the USA
Topical steroids potency [br08317.html] > Classification in Japan

Comment
Therapeutic category: 2646
ATC code: D07AD01 S01BA17
Chemical structure group: DG00422
Product (DG00422): D01272<JP/US>

Cross-references
CAS: 25122-46-7
PubChem: 7848335
ChEBI: 31414
PDB-CCD: XRD[PDBj]
LigandBox: D01272
J-GLOBAL: J21.005F
